ZWINT: pathway-derived functional interactions
Reactome functional interaction network. Organism: Homo sapiens.

ZWINT is acted on by [catalysis, same complex, shared input] PLK1.
ZWINT is acted on by [catalysis] CCNB1, CCNB2, CDK1, ESPL1.
ZWINT is acted on by [expression control] E2F4.
ZWINT is functionally linked, without direction, to [same complex, same reaction, shared input] CDC42, DIAPH2.
ZWINT is functionally linked, without direction, to [same complex, shared input] AHCTF1, AURKB, B9D2, BIRC5, BUB1, BUB1B, BUB3, CDC20, CDCA5, CDCA8, CENPA, CENPC, CENPE, CENPF, CENPH, CENPI, CENPK, CENPL, CENPM, CENPN, CENPO, CENPP, CENPQ, CENPS, CENPT, CENPU, CKAP5, CLASP1, CLASP2, CLIP1, DSN1, DYNC1H1, DYNC1I1, DYNC1I2, DYNC1LI1, DYNC1LI2, DYNLL1, DYNLL2, EML4, ERCC6L, INCENP, ITGB3BP, KIF18A, KIF2A, KIF2B, KIF2C, KNL1, KNTC1, MAD1L1, MAD2L1, MAPRE1, MIS12, NDC80, NDE1, NDEL1, NSL1, NUDC, NUF2, NUP107, NUP133, NUP160, NUP37, NUP43, NUP85, NUP98, PAFAH1B1, PDS5A, PDS5B, PMF1, PPP1CC, RAD21, RANBP2, RANGAP1, RCC2, RPS27, SEC13, SEH1L, SGO1, SGO2, SKA1, SKA2, SMC1A, SMC3, SPC24, SPC25, SPDL1, STAG1, STAG2, TAOK1, WAPL, XPO1, ZW10, ZWILCH.